MNXR151076: 3,8-divinyl chlorophyllide a reductase

Reaction: 2 a reduced ferredoxin [iron-sulfur] cluster + H(+) + ATP + chlorophyllide a2 + H2O = 2 an oxidized ferredoxin [iron-sulfur] cluster + ADP + bacteriochlorophyllide g + phosphate
Mass and charge balanced.
Compounds:
- a reduced ferredoxin [iron-sulfur] cluster (MNXM169; metacycM:Reduced-ferredoxins), Fe2S2*8, charge 1, SMILES [*][*][Fe+2]1([*][*])[S-2][Fe+3]([*][*])([*][*])[S-2]1
- H(+) (MNXM1; mnx:PROTON), H, charge 1, SMILES [H+]
- ATP (MNXM3; chebi:30616), C10H12N5O13P3, charge -4, SMILES NC1=NC=NC2=C1N=CN2[C@@H]1O[C@H](COP(=O)([O-])OP(=O)([O-])OP(=O)([O-])[O-])[C@@H](O)[C@H]1O
- chlorophyllide a2 (MNXM726241; metacycM:DIVINYLCHLOROPHYLLIDE-A), C35H30MgN4O5, charge -2, SMILES C=CC1=C(C)C2=CC3=C(C=C)C(C)=C4C=C5[C@@H](C)[C@H](CCC(=O)[O-])C6=N5~[Mg]5(N43)N3C(=CC1=N2~5)C(C)=C1C(=O)[C-](C(=O)OC)C6=C13
- H2O (WATER; mnx:WATER), H2O, charge 0, SMILES [H]O[H]
- an oxidized ferredoxin [iron-sulfur] cluster (MNXM178; metacycM:Oxidized-ferredoxins), Fe2S2*8, charge 2, SMILES [*][*][Fe+3]1([*][*])[S-2][Fe+3]([*][*])([*][*])[S-2]1
- ADP (MNXM40333; chebi:456216), C10H12N5O10P2, charge -3, SMILES NC1=NC=NC2=C1N=CN2[C@@H]1O[C@H](COP(=O)([O-])OP(=O)([O-])[O-])[C@@H](O)[C@H]1O
- bacteriochlorophyllide g (MNXM730466; metacycM:CPD-18886), C35H32MgN4O5, charge -2, SMILES C=CC1=C2C=C3[C@H](C)/C(=C\C)C4=N3~[Mg]35N2C(=C1C)C=C1[C@@H](C)[C@H](CCC(=O)[O-])C(=N1~3)C1=C2C(=C(C)C(=C4)N25)C(=O)[C-]1C(=O)OC
- phosphate (MNXM9; chebi:43474), HO4P, charge -2, SMILES [H]OP(=O)([O-])[O-]
EC numbers: 1.3.7.14 (3,8-divinyl chlorophyllide a reductase)

The same reaction in each source database:
- MetaCyc RXN-17477: bacteriochlorophyllide g + ADP + 2 an oxidized ferredoxin [iron-sulfur] cluster + phosphate <= chlorophyllide a2 + ATP + 2 a reduced ferredoxin [iron-sulfur] cluster + H2O + H+
